LINC01303 (Homo sapiens): relations recorded in Comparative Toxicogenomics Database

LINC01303 is affected by S-(1,2-dichlorovinyl)-L-cysteine [PMID 35811015]; aristolochic acid A [PMID 33212167]; benzo[a]pyrene [PMID 32234424]; lipopolysaccharide [PMID 35811015].